Automatic matches of the figure's words to Homo sapiens gene names (unchecked): NLRP3, TNF, FAS, GSDMD, SMAD2

Caption: Potential mechanisms proposed for the AS-IV action in animal models of cardiovascular disorders.Astragaloside IV (AS-IV) reduced the synthesis of the ECM and promoted its degradation which led to ameliorated myocardial fibrosis. The reduced level of carboxy-terminal propeptide of procollagen type I (I-CTP), procollagen type III aminoterminal peptide (PIIINP), carboxy-terminal propeptide of procollagen type I (PICP), the ratio of PICP/N-terminal type I procollagen propeptide (PINP) and collagen I showed that the synthesis of the ECM was inhibited. AS-IV could also reduce the synthesis of ECM via transforming growth factor-β1(TGF-β1)/Smads signaling pathway. While the increased concentration of matrix metalloproteinase (MMP) and tissue inhibitor of metalloproteinase (TMP) contributed to promoted ECM degradation. AS-IV also ameliorated myocardial fibrosis by inhibiting the expression of inflammation-related indicators which was partially achieved by the attenuation of nucleotide-binding oligomerization domain-like receptor with a pyrin domain 3(NLRP3), Caspase-1, tumor necrosis factor-α(TNF-α), IL-18, IL-6 and IL-1. The antioxidant effect of AS-IV was expressed by the reduced level of malondialdehyde (MDA) and the enhanced activity of superoxide dismutase (SOD), which resulted in a reduced level of reactive oxygen species (ROS). Inhibition of ROS and ROS/Caspase-1/Gasdermin-D (GSDMD) signaling pathway could also alleviate myocardial fibrosis. For cardiomyocytes, AS-IV inhibited the apoptosis and pyroptosis of them. The expression of pro-apoptotic genes including FAS, FASL, cleaved caspase-8, and cleaved caspase-3 were reduced by AS-IV. Long-chain acyl-CoA dehydrogenase (LCAD) and 6-phosphofructokinase-1(PFK1) play important roles in the fatty acid metabolism and glycolysis processes, respectively. AS-IV normalized the energy metabolism of cardiomyocytes by enhancing the activity of LCAD and inhibition of PFK1. After being treated by AS-IV, the expression of endothelial cell marker CD31 was increased, and the mesenchymal marker α-SMA was down-regulated, which showed that AS-IV inhibited endothelial cells from transforming into mesenchymal cells (EMT). Furthermore, AS-IV could regulate gut microbes and senescence, which contributed to ameliorating myocardial fibrosis. Figure 2 was drawn by the authors
Paper: Anti-fibrosis effect of astragaloside IV in animal models of cardiovascular diseases and its mechanisms: a systematic review. Shiyu Zhang, et al. Pharm Biol. 2025 Apr 22;63(1). PMC12016237, F2
Pathway figure: Mechanisms proposed for the AS-IV action in animal models of cardiovascular disorders
